Possible Homo sapiens genes, matched automatically to the figure's text: TLR4, SOCS1, PDC, PDK1

Caption: Mechanistic overview of miR-155 in regulating insulin signaling and glucose metabolism. MiR-155 enhances insulin sensitivity by targeting key inhibitors of the insulin signaling pathway, including SOCS1, HDAC4, and C/EBPβ. Upon insulin binding to its receptor (IR), phosphorylation of insulin receptor substrates (IRS-1/2) activates PI3 K, leading to the conversion of PIP2 to PIP3. This cascade stimulates PDK1 and Akt, promoting GLUT4 translocation and increased glucose uptake. MiR-155 indirectly supports this process by enhancing AKT phosphorylation and glycolytic activity. Additionally, miR-155 counteracts TNF-α and JNK-mediated pathways that contribute to insulin resistance, thus playing a protective role in maintaining glucose homeostasis
Paper: Dual role of miR-155 and exosomal miR-155 in tumor angiogenesis: implications for cancer progression and therapy. Qusay Mohammed Hussain, et al. Eur J Med Res. 2025;30(NA). PMC12087080, F3
Pathway figure: Mechanistic overview of miR-155 in regulating insulin signaling and glucose metabolism
